Causal activity model. Organism: Drosophila melanogaster.

1. glutathione gamma-glutamate hydrolase, enabled by Ggt-1 [direct assay: PMID 16670001]
   glutathionate(1-) (located in extracellular region) => L-cysteinylglycine zwitterion (located in extracellular region) + L-gamma-glutamyl-L-amino acid(1-) (located in extracellular region) [PMID 16670001]
   occurs in: extracellular region [PMID 16670001]
   part of: glutathione catabolic process [PMID 16670001]

2. transmembrane transporter activity, enabled by protein
   L-gamma-glutamyl-L-amino acid(1-) (located in extracellular region) => L-gamma-glutamyl-L-amino acid(1-) (located in cytosol)
   occurs in: plasma membrane
   part of: dipeptide import across plasma membrane

3. transmembrane transporter activity, enabled by protein
   L-cysteinylglycine zwitterion (located in extracellular region) => L-cysteinylglycine zwitterion (located in cytosol)
   occurs in: plasma membrane
   part of: dipeptide import across plasma membrane

4. dipeptidase activity, enabled by Cndp2 [sequence similarity: GO_REF:0000024]
   L-cysteinylglycine zwitterion (located in cytosol) => L-cysteine zwitterion + glycine zwitterion [GO_REF:0000024]
   occurs in: cytosol [PMID 30885138]
   part of: glutathione catabolic process [GO_REF:0000024]

5. glutathione specific gamma-glutamylcyclotransferase activity, enabled by CG10365 [sequence similarity: GO_REF:0000024]
   L-gamma-glutamyl-L-amino acid(1-) (located in cytosol) => 5-oxo-L-prolinate [GO_REF:0000024]
   occurs in: cytosol [GO_REF:0000024]
   part of: glutathione catabolic process [GO_REF:0000024]

6. glutathione specific gamma-glutamylcyclotransferase activity, enabled by CG2540 [sequence similarity: GO_REF:0000024]
   L-gamma-glutamyl-L-amino acid(1-) (located in cytosol) => 5-oxo-L-prolinate [GO_REF:0000024]
   occurs in: cytosol [GO_REF:0000024]
   part of: glutathione catabolic process [GO_REF:0000024]

7. 5-oxoprolinase (ATP-hydrolyzing) activity, enabled by Oplah [sequence similarity: GO_REF:0000024]
   5-oxo-L-prolinate => L-glutamate(1-) [GO_REF:0000024]
   occurs in: cytosol [GO_REF:0000024]
   part of: glutathione catabolic process [GO_REF:0000024]

Gene products: CG10365, CG2540, Cndp2, Ggt-1, Oplah

Model: Glutathione catabolism (Dmel)
There are 3 additional paralogs for Ggt-1: CG1492, CG17636, CG4829 Pathway poorly characterised in Dmel, inferred from mammals